One subsystem of iSF_1195, a genome-scale metabolic model of Shigella flexneri 2a str. 301: 10 reactions and 13 genes.

1. L-alanine transaminase, EC 2.6.1.2
   2-Oxoglutarate + L-Alanine <=> L-Glutamate + Pyruvate  (cytosol)
   Genes: SF2366 or SF2445
   Rhea 19453, 19455; KEGG R00258; MetaNetX MNXR95698

2. Aspartate transaminase, EC 2.6.1.1
   2-Oxoglutarate + L-Aspartate <=> L-Glutamate + Oxaloacetate  (cytosol)
   Genes: aspC [SF0925]
   Rhea 21824, 21827; KEGG R00355; MetaNetX MNXR96079

3. Alanine racemase, EC 5.1.1.1
   L-Alanine <=> D-Alanine  (cytosol)
   Genes: dadX [SF1179] or alr [SF4152]
   Rhea 20252, 20251; KEGG R00401; MetaNetX MNXR95693

4. D-Amino acid dehydrogenase, EC 1.4.99.1
   D-Alanine + FAD + H2O => FADH2 + Ammonium + Pyruvate  (cytosol)
   Genes: dadA [SF1178]
   MetaNetX MNXR97073

5. L-asparaginase, EC 3.5.1.38, 3.5.5.4, 3.5.1.1
   L-Asparagine + H2O => L-Aspartate + Ammonium  (periplasm)
   Genes: ansB [SF2954]
   Rhea 21017, 21019; KEGG R00485; MetaNetX MNXR96056

6. Valine-pyruvate aminotransferase, EC 2.6.1.66
   3-Methyl-2-oxobutanoate + L-Alanine => Pyruvate + L-Valine  (cytosol)
   Genes: avtA [SF3616]
   Rhea 22915, 22914; KEGG R01215; MetaNetX MNXR105217

7. L-asparaginase, EC 3.5.1.38, 3.5.5.4, 3.5.1.1
   L-Asparagine + H2O => L-Aspartate + Ammonium  (cytosol)
   Genes: ansA [SF1456] or ybiK [SF0778]
   Rhea 21017, 21019; KEGG R00485; MetaNetX MNXR96056

8. Asparagine synthase (glutamine-hydrolysing), EC 6.3.5.4
   L-Aspartate + ATP + L-Glutamine + H2O => AMP + L-Asparagine + L-Glutamate + H+ + Diphosphate  (cytosol)
   Genes: asnB [SF0619]
   Rhea 12231, 12229; KEGG R00578; MetaNetX MNXR96059

9. Asparagine synthetase, EC 6.3.1.1, 6.3.5.4
   L-Aspartate + ATP + Ammonium => AMP + L-Asparagine + H+ + Diphosphate  (cytosol)
   Genes: asnA [SF3824]
   Rhea 11372, 11375; KEGG R00483; MetaNetX MNXR96060

10. L-aspartase, EC 4.3.1.1
   L-Aspartate => Fumarate + Ammonium  (cytosol)
   Genes: aspA [SF4293]
   Rhea 16603, 16604; KEGG R00490; MetaNetX MNXR96099

Genes: SF2366, SF2445, dadX, alr, ansA, ybiK, ansB, asnB, asnA, aspA, aspC, dadA, avtA

Subsystem: Alanine and Aspartate Metabolism